Kit (MGI:MGI:96677)
GO-CAM causal activity model. Organism: Mus musculus.

Annotated activities:
- Kit acts causally upstream of or within positive regulation of cell population proliferation [genetic interaction: PMID 10620616]
- Kit acts causally upstream of or within germ cell development [author statement supported by traceable reference: PMID 12140361]
- Kit acts causally upstream of or within cell differentiation [author statement supported by traceable reference: PMID 12140361]
- Kit acts causally upstream of or within glycosphingolipid metabolic process (occurs in testis; occurs in male germ cell) [mutant phenotype: PMID 18308723]
- Kit acts causally upstream of or within chemotaxis [author statement supported by traceable reference: PMID 12140361]
- Kit acts causally upstream of or within spermatid development (occurs in spermatid) [mutant phenotype: PMID 18308723]
- Kit acts causally upstream of or within hemopoiesis [mutant phenotype: PMID 11805142]
- Kit acts causally upstream of or within protein phosphorylation [direct assay: PMID 11805142]
- Kit acts causally upstream of or within lymphoid progenitor cell differentiation [genetic interaction: PMID 7621074]
- Kit acts causally upstream of or within ectopic germ cell programmed cell death (occurs in primordial germ cell of gonad; occurs in primordial germ cell) [genetic interaction: PMID 14660547]
- Kit acts causally upstream of or within negative regulation of programmed cell death [genetic interaction, mutant phenotype: PMID 14660547, PMID 18308723]
- Kit acts causally upstream of or within positive regulation of gene expression [mutant phenotype: PMID 18308723]
- Kit acts causally upstream of or within protein autophosphorylation [author statement supported by traceable reference: PMID 12140361]
- Kit acts causally upstream of or within cytokine-mediated signaling pathway (occurs in mast cell) [direct assay: PMID 10872802]
- Kit acts causally upstream of or within intracellular signal transduction (occurs in mast cell) [direct assay: PMID 10872802]
- Kit acts causally upstream of or within response to radiation [mutant phenotype: PMID 12833143]
- Kit acts causally upstream of or within myeloid leukocyte differentiation (results in acquisition of features of mast cell) [mutant phenotype: PMID 18258601]
- Kit acts causally upstream of or within pigmentation [genetic interaction: PMID 10620616]
- Kit acts causally upstream of or within peptidyl-tyrosine phosphorylation [direct assay: PMID 10872802]
- Kit acts causally upstream of or within developmental pigmentation [mutant phenotype: PMID 15322542]
- Kit acts causally upstream of or within hematopoietic stem cell migration [mutant phenotype: PMID 20847314]
- Kit acts causally upstream of or within myeloid progenitor cell differentiation [genetic interaction: PMID 7621074]
- Kit acts causally upstream of or within positive regulation of MAP kinase activity [genetic interaction: PMID 10620616]
- Kit has protein binding [physical interaction: PMID 16760463]
- Kit has protein binding; input Spred2 [physical interaction: PMID 12646235]
- Kit has protein binding; input Src [physical interaction: PMID 20847314]
- Kit has protein binding; input Spred1 [physical interaction: PMID 12646235]
- Kit has protein binding; input Sh2b3 [physical interaction: PMID 11805142]
- Kit has protein binding; input Kitl [physical interaction: PMID 1698557]
- Kit has protein binding; input Stap1 [physical interaction: PMID 10679268]
- Kit has protein binding; input Sh2b2 [physical interaction: PMID 10872802]
- Kit has stem cell factor receptor activity [direct assay: PMID 10872802]
Other statements:
- Kit (located in cell surface) [direct assay: PMID 9216738]
- Kit (located in cell-cell junction) [direct assay: PMID 23284756]
- Kit (located in external side of plasma membrane (part of B cell; part of femur)) [direct assay: PMID 15909309]
- Kit (located in external side of plasma membrane (part of liver)) [direct assay: PMID 10943842]
- Kit (located in external side of plasma membrane (part of mast cell)) [direct assay: PMID 12714518]
- Kit (located in external side of plasma membrane (part of stem cell)) [direct assay: PMID 18971422]
- Kit (located in external side of plasma membrane (part of thymocyte)) [direct assay: PMID 18958875]
- Kit (located in external side of plasma membrane) [direct assay: PMID 12714519]